One subsystem of iECIAI39_1322, a genome-scale metabolic model of Escherichia coli IAI39: 15 reactions and 10 genes.

1. Murein polymerizing transglycosylase
   2 Undecaprenyl-diphospho-N-acetylmuramoyl-(N-acetylglucosamine)-L-ala-D-glu-meso-2,6-diaminopimeloyl-D-ala-D-ala [cytosol] => 2 H+ [cytosol] + Two linked disacharide pentapeptide murein units (uncrosslinked, middle of chain) [periplasm] + 2 Undecaprenyl diphosphate [cytosol]
   Genes: (mrcA and mviN) or (mrcB and mviN) or (mviN and pbpC)

2. Murein crosslinking transpeptidase 1A:(A2pm->D-ala) (periplasm)
   Two linked disacharide pentapeptide murein units (uncrosslinked, middle of chain) => D-Alanine + Two disacharide linked murein units, pentapeptide crosslinked tetrapeptide (A2pm->D-ala) (middle of chain)  (periplasm)
   Genes: ftsI or mrdA or mrcB or mrcA

3. Murein D,D-carboxypeptidase (murein5px4p) (periplasm), EC 3.4.16.4
   H2O + Two disacharide linked murein units, pentapeptide crosslinked tetrapeptide (A2pm->D-ala) (middle of chain) => D-Alanine + Two disacharide linked murein units, tetrapeptide corsslinked tetrapeptide (A2pm->D-ala) (middle of chain)  (periplasm)
   Genes: dacA or dacB or dacC or dacD

4. Murein L,D-carboxypeptidase (murein5px4p) (periplasm), EC 3.4.17.13
   H2O + Two disacharide linked murein units, pentapeptide crosslinked tetrapeptide (A2pm->D-ala) (middle of chain) => D-Alanyl-D-alanine + Two disacharide linked murein units, tripeptide crosslinked tetrapeptide (A2pm->D-ala) (middle of chain)  (periplasm)

5. Murein crosslinking transpeptidase 1B:(A2pm->A2pm) (periplasm)
   Two linked disacharide pentapeptide murein units (uncrosslinked, middle of chain) => D-Alanyl-D-alanine + Two disacharide linked murein units, pentapeptide corsslinked tripeptide (A2pm->A2pm) (middle of chain)  (periplasm)
   Genes: mrcB or mrcA

6. Murein L,D-carboxypeptidase (murein5px3p) (periplasm), EC 3.4.17.13
   H2O + Two disacharide linked murein units, pentapeptide corsslinked tripeptide (A2pm->A2pm) (middle of chain) => D-Alanyl-D-alanine + Two disacharide linked murein units, tripeptide crosslinked tripeptide (A2pm->A2pm) (middle of chain)  (periplasm)

7. Murein D,D-carboxypeptidase (murein5p5p) (periplasm), EC 3.4.16.4
   H2O + Two linked disacharide pentapeptide murein units (uncrosslinked, middle of chain) => D-Alanine + Two linked disacharide pentapeptide and tetrapeptide murein units (uncrosslinked, middle of chain)  (periplasm)
   Genes: dacA or dacB or dacC or dacD

8. Murein D,D-carboxypeptidase (murein5p4p) (periplasm), EC 3.4.16.4
   H2O + Two linked disacharide pentapeptide and tetrapeptide murein units (uncrosslinked, middle of chain) => D-Alanine + Two linked disacharide tetrapeptide murein units (uncrosslinked, middle of chain)  (periplasm)
   Genes: dacA or dacB or dacC or dacD

9. Murein L,D-carboxypeptidase (murein4p4p) (periplasm), EC 3.4.17.13
   H2O + Two linked disacharide tetrapeptide murein units (uncrosslinked, middle of chain) => D-Alanine + Two linked disacharide tetrapeptide and tripeptide murein units (uncrosslinked, middle of chain)  (periplasm)

10. Murein L,D-carboxypeptidase (murein4p3p) (periplasm), EC 3.4.17.13
   H2O + Two linked disacharide tetrapeptide and tripeptide murein units (uncrosslinked, middle of chain) => D-Alanine + Two linked disacharide tripeptide murein units (uncrosslinked, middle of chain)  (periplasm)

11. Murein polymerizing transglycosylase 2 (three linked units)
   Two linked disacharide pentapeptide murein units (uncrosslinked, middle of chain) [periplasm] + Undecaprenyl-diphospho-N-acetylmuramoyl-(N-acetylglucosamine)-L-ala-D-glu-meso-2,6-diaminopimeloyl-D-ala-D-ala [cytosol] => H+ [cytosol] + Three linked disacharide pentapeptide murein units (uncrosslinked, middle of chain) [periplasm] + Undecaprenyl diphosphate [cytosol]
   Genes: (mrcA and mviN) or (mrcB and mviN) or (mviN and pbpC)

12. Murein crosslinking transpeptidase 1A:(A2pm->D-ala) (periplasm)
   Three linked disacharide pentapeptide murein units (uncrosslinked, middle of chain) => 2 D-Alanine + Three disacharide linked murein units (pentapeptide crosslinked tetrapeptide (A2pm->D-ala) tetrapeptide corsslinked tetrapeptide (A2pm->D-ala)) (middle of chain)  (periplasm)
   Genes: ftsI or mrdA or mrcA or mrcB

13. Murein D,D-carboxypeptidase (murein5px4px4p) (periplasm), EC 3.4.16.4
   H2O + Three disacharide linked murein units (pentapeptide crosslinked tetrapeptide (A2pm->D-ala) tetrapeptide corsslinked tetrapeptide (A2pm->D-ala)) (middle of chain) => D-Alanine + Three disacharide linked murein units (tetrapeptide crosslinked tetrapeptide (A2pm->D-ala) & tetrapeptide corsslinked tetrapeptide (A2pm->D-ala)) (middle of chain)  (periplasm)
   Genes: dacA or dacB or dacC or dacD

14. Murein L,D-carboxypeptidase (murein5p5p) (periplasm), EC 3.4.17.13
   H2O + Two linked disacharide pentapeptide murein units (uncrosslinked, middle of chain) => D-Alanyl-D-alanine + Two linked disacharide pentapeptide and tripeptide murein units (uncrosslinked, middle of chain)  (periplasm)

15. Murein D,D-carboxypeptidase (murein5p3p) (periplasm), EC 3.4.16.4
   H2O + Two linked disacharide pentapeptide and tripeptide murein units (uncrosslinked, middle of chain) => D-Alanine + Two linked disacharide tetrapeptide and tripeptide murein units (uncrosslinked, middle of chain)  (periplasm)
   Genes: dacA or dacB or dacC or dacD

Genes: ftsI, mrdA, mrcB, mrcA, dacA, dacB, dacC, dacD, mviN, pbpC

Subsystem: Murein Biosynthesis